Copper
Oncorhynchus mykiss, Comparative Toxicogenomics Database, MeSH D003300

Copper results in decreased expression of protein:
- CFH, MPX, RS14, SAKS1, TF (PMID 22480594)

Copper results in increased expression of mRNA:
- G6PD, SLC39A1 (PMID 18394669)
- MT1X, MTB (PMID 17948801)

Copper results in increased expression of protein:
- HPX, PABPC1A, RPS7 (PMID 22480594)

Copper results in increased activity of protein:
- CASP3, CASP7 (PMID 16672322)

Copper results in decreased expression of:
- CHRM1 (PMID 9827057)

Interactions in context:
- pyrazolanthrone inhibits the reaction [Copper results in increased activity of CASP3 protein] (PMID 16672322)
- quinoline-val-asp(OMe)-CH2-OPH inhibits the reaction [Copper results in increased activity of CASP3 protein] (PMID 16672322)
- SB 203580 inhibits the reaction [Copper results in increased activity of CASP3 protein] (PMID 16672322)
- U 0126 inhibits the reaction [Copper results in increased activity of CASP3 protein] (PMID 16672322)
- pyrazolanthrone inhibits the reaction [Copper results in increased activity of CASP7 protein] (PMID 16672322)
- quinoline-val-asp(OMe)-CH2-OPH inhibits the reaction [Copper results in increased activity of CASP7 protein] (PMID 16672322)
- SB 203580 inhibits the reaction [Copper results in increased activity of CASP7 protein] (PMID 16672322)
- U 0126 inhibits the reaction [Copper results in increased activity of CASP7 protein] (PMID 16672322)
- Copper results in increased phosphorylation of and results in increased activity of MAPK1 protein (PMID 16672322)
- myxothiazol inhibits the reaction [Copper results in increased phosphorylation of MAPK1 protein] (PMID 16672322)
- Copper results in increased phosphorylation of and results in increased activity of MAPK3 protein (PMID 16672322)
- myxothiazol inhibits the reaction [Copper results in increased phosphorylation of MAPK3 protein] (PMID 16672322)
